Reaction: methane,NADPH:oxygen oxidoreductase (hydroxylating)
KEGG reaction R01143

[Equation]
Methane + Oxygen + NADPH + H+ <=> Methanol + NADP+ + H2O

[Compounds]
H2O (C00001, H2O)
NADPH (C00005, C21H30N7O17P3)
NADP+ (C00006, C21H29N7O17P3)
Oxygen (C00007, O2)
H+ (C00080, H)
Methanol (C00132, CH4O)
Methane (C01438, CH4)

[Substrate-product pairs]
NADPH / NADP+ (RC00001)
Methanol / Methane (RC00173)

[Enzymes]
methane monooxygenase (soluble) (EC 1.14.13.25)

[Comment]
NADH (see R01142)

[Cross-references]
RHEA: 13644
